Pathway figure: Schematic representation of the 5-Lipoxygenase enzyme metabolic pathway
Paper: The 5-Lipoxygenase as a Common Pathway for Pathological Brain and Vascular Aging. Jin Chu, et al. Cardiovasc Psychiatry Neurol. 2009;2009:174657. PMC2775696, Figure 1
Possible Homo sapiens genes, matched automatically to the figure's text: ALOX5AP, BHLHE23

Caption: Schematic representation of the 5-Lipoxygenase enzyme metabolic pathway. Arachidonic acid is released from diacyglycerol or membrane phospholipids via the action of Phospholipase A2. Once free, arachidonic acid is oxidized by 5-lipoxygenase (5-LO), which has been activated by the Five-Lipoxygenase-Activating-Protein (FLAP), at carbon 5 to form the unstable 5-hydroxy-peroxy-eicosatetraenoic acid (5HPETE), which is promptly metabolized into the more stable 5-hydroxy-eicosatetraneoic acid (5HETE). The 5HETE can then be converted in leukotriene A4 (LTA4), which can serve either as an intracellular intermediate in the synthesis of LTB4 and LTC4, or may be released extracellularly and subsequently be taken up by adjacent cells devoid of 5-LO activity but expressing LTA4-hydrolase and/or LTC4 synthase.
